PKG
Oryctolagus cuniculus, iPTMnet

Note: the organism is that of the substrates

Substrates (phosphorylation sites) (1):
- RYR1 (ryanodine receptor 1): S2843 (UniProt); PMID 8380342
